Candidate Homo sapiens genes, from OCR of the figure and alias matching: TGFB1, MYC, CCND1, JUN, CDK2, FOS, TP53, CCNE1, E2F1, EIF4E, NOS2, EGF, PTHLH, IL16, IL10, XIAP, CCL2, CXCL2, IL1B, IL3, CSF2, PDGFB, BIRC3, FGF9, CCL3, CSF1, BCL2, MMP1, MMP9, FGF2, IL6, VEGFA, CXCL3, TNF, CXCL8, MMP2, PLAU, PTGS2, VCAM1, CXCL12, MMP13
Candidate Mus musculus genes, from OCR of the figure and alias matching: Tgfb1, Myc, Ccnd1, Jun, Cdk2, Fos, Ccne1, E2f1, Eif4e, Nos2, Egf, Pthlh, Il16, Il10, Xiap, Ccl2, Cxcl2, Il1b, Il3, Csf2, Pdgfb, Birc3, Fgf9, Ccl3, Csf1, Bcl2, Mmp9, Fgf2, Il6, Vegfa, Cxcl3, Tnf, Mmp2, Plau, Ptgs2, Vcam1, Cxcl12

Caption: ARE gene product interactome. Gene products coded by ARE–mRNAs that participate in the hallmarks of cancer and their interactions are shown as an interactive map. Pathway Studio program (Elsevier) was used to create the interacting map. Because genes participating in cancer hallmarks overlap, they were not connected to the individual hallmarks.
Paper: Hallmarks of cancer and AU‐rich elements. Khalid S. A. Khabar. Wiley Interdiscip Rev RNA. 2017 Jan-Feb;8(1):e1368. PMC5215528, F1
Pathway figure: ARE gene product interactome
